CHORDC1P4 (Homo sapiens): relations recorded in Comparative Toxicogenomics Database

CHORDC1P4 is affected by methylisothiazolinone [PMID 31629900].